Imipramine
Rodentia, Comparative Toxicogenomics Database, MeSH D007099

Imipramine results in increased expression of mRNA:
- HTR2A, HTR2C (PMID 21440614)
